Organism: Bacillus subtilis 168
Source: DBTBS 4.1

Genes; Synonyms; Direction; Genome position; function, COG ID and conserved groups, where given
dhbA; entA; -; 3291511..3292296; COG1028IQR
dhbC; -; 3290289..3291485; COG1169HQ; dhbC-BAC
dhbE; entE; -; 3288641..3290260; COG1021Q; dhbE-BAC dhbE-BAC
dhbB; -; 3287675..3288613; COG1535Q; dhbB-BAC
dhbF; -; 3280519..3287655; COG1020Q
Operon evidence: operon disruption
Reference: Rowland BM, et al. (1996)
Comments: operon disruption showed that at least the first four genes belong to the same operon
Binding factor
Regulation; Location; Absolute position; Binding seq.(cis-element); Experimental evidence
Fur; Negative; +7:+22; 3292363..3292412; TTATTTTTATAATTGATAATGATAATCATTATCAATAGATTGCGTTTTTC
Baichoo N, et al. (2002): FT Ollinger J, et al. (2006): DB SDS-PAGE
SigA; Promoter; -39:+1; 3292405..3292444; ATATTTGACTGTCACATGACATTTGGATATGATTATTTTT
Rowland BM & Taber HW (1996): PE
Terminator sequence; Absolute position; Position from stop codon; Free energy [kcal/mol]
Downstream of
AAAAAGAGACTGCTTGCCGCAGTCTCTTTTTCTATCTTACG >>>>>>>> <<<<<<<<
dhbF

Regulated operon: dhbACEBF
